Strophanthins
Homo sapiens, Comparative Toxicogenomics Database, MeSH D013328

Strophanthins results in decreased expression of protein:
- CCL2, CCL4, CCL5, CXCL8, VEGFA (PMID 20116850)

Strophanthins results in decreased expression of protein modified form:
- IL6R (PMID 20116850)

Effects on cell and tissue processes:
- Strophanthins results in increased cell death, in Myeloid Cells, Cell Line, Tumor (PMID 20116850)
